Drug: Nifurzide (INN)
KEGG drug D07251
Also called: Ricridene (TN)

## Properties
  Formula: C12H8N4O6S
  Exact mass: 336.0165
  Mol weight: 336.28

## Efficacy
  Antidiarrheal, Anti-infective

## Class
  Antibacterial
  DG01553  5-Nitrofuran antibacterial

## Classification
  Anatomical Therapeutic Chemical (ATC) classification > A ALIMENTARY TRACT AND METABOLISM > A07 ANTIDIARRHEALS, INTESTINAL ANTIINFLAMMATORY/ANTIINFECTIVE AGENTS > A07A INTESTINAL ANTIINFECTIVES > A07AX Other intestinal antiinfectives > A07AX04 Nifurzide
  Drug groups > Antibacterial > DG01553  5-Nitrofuran antibacterial
  Antimicrobials > Antibacterials > Bactericidal action > 5-Nitrofurans

## Comment
  Nitrofuran derivative
  ATC code: A07AX04

## Cross-references
  CAS: 39978-42-2
  PubChem: 51091589
  LigandBox: D07251
  NIKKAJI: J16.449F
